# Pou3f2 (POU domain, class 3, transcription factor 2)

Organism: Mus musculus
Source: TRRUST v2
Content: regulatory links found by sentence-based text mining and checked by hand

Activated targets (1):
- Gnrh1 (gonadotropin releasing hormone 1): PMID 11875100

Repressed targets (2):
- Nes (nestin): PMID 18349072
- Otx2 (orthodenticle homeobox 2): PMID 22566684

Targets, direction not stated (1):
- Pax3 (paired box 3): PMID 22290434
